Pathway figure: BRAF kinase inhibitor resistance and alternative activation of MAPK targets and pigmentation
Paper: Systems biology analysis of mitogen activated protein kinase                     inhibitor resistance in malignant melanoma. Helma Zecena, et al. BMC Syst Biol. 2018;12:33. PMC5883534, F4
Possible Homo sapiens genes, matched automatically to the figure's text: FGF1, PDGFC, EFNA2, HGF, FGFR1, PDGFRA, EPHA2, DUSP2, DUSP1, EPAS1, TF, TGFB3, ADCY1, EDNRB, GNAI2, PLCB4, PRKACA, SMAD2, YAP1, EP300, DCT, SMAD9, MITF, CREB3, OCA2

Caption: Pathway analysis of BRAF kinase inhibitor resistance shows alternative activation of MAPK targets and pigmentation. a Schematic representation of regulatory network involving drug inhibition and non-genomic selection for differential expression of driver genes that can circumvent suppressed signaling. b Deregulation of MAPK signaling with RNA-Seq data is mapped in red and blue for differential upregulation and downregulation, respectively. c Modulation of TGFB signaling leads to downregulation of dual specific phosphatases, which are required to switch MAPK signaling off. d Interconnectedness between G-protein signaling and melanogenesis. Alternative activation of melanoma pathways leads to increased eumelanin synthesis and mitogenic survival. Photograph of cell pellets of melanoma cell models and detected melanin. Left shows SK-MEL-28 melanoma cell line, middle and right shows two different SK-MEL-28-BRAFi-resistant melanoma cell lines with elevated melanin production
